Urea cycle/amino group metabolism in an organism that the file does not name
Subsystem of OptFlux repository model iSR432, a genome-scale metabolic model of an organism that the file does not name. It holds 3 reactions.

reaction | equation | compartment | EC | gene rule | PMID
ACODA: acetylornithinedeacetylase | N2-Acetyl-L-ornithine + H2O => Acetate + Ornithine | cytosol | 3.5.1.14 | - | -
P5CR: pyrroline-5-carboxylatereductase | 1-Pyrroline-5-carboxylate + 2 H+ + Nicotinamide adenine dinucleotide phosphate - reduced => Nicotinamide adenine dinucleotide phosphate + pro-L | cytosol | 1.5.1.2 | - | -
P5CRx: pyrroline-5-carboxylatereductase | 1-Pyrroline-5-carboxylate + 2 H+ + Nicotinamide adenine dinucleotide - reduced => Nicotinamide adenine dinucleotide + pro-L | cytosol | 1.5.1.2 | - | -